Reactions of EC class 1.7.3 outside named pathways (BKMS-react)

1. hydroxylamine + O2 = nitrite + H2O + H+
   enzyme: hydroxylamine oxidase (cytochrome) (EC 1.7.3.6)
   note: not using oxygen directly, but electron-transferring (see R08757+R02161+R00081); natural substrates
   ids: KEGG R00793; MetaCyc RXN-13595; BRENDA BR36984
2. 3-aci-nitropropanoate + O2 + H2O = 3-oxopropanoate + nitrite + H2O2
   enzyme: 3-aci-nitropropanoate oxidase (EC 1.7.3.5)
   note: natural substrates
   ids: KEGG R01609; MetaCyc 3-ACI-NITROPROPANOATE-OXIDASE-RXN; BRENDA BR36986
3. nitroalkane + O2 + H2O = aldehyde or ketone + nitrite + H2O2
   enzyme: nitroalkane oxidase (EC 1.7.3.1)
   note: natural substrates, generic
   ids: MetaCyc RXN-11045; BRENDA BS374047
4. hydroxylamine + 3 ferricytochrome c = nitric oxide + 3 ferrocytochrome c + 3 H+
   enzyme: hydroxylamine oxidase (cytochrome) (EC 1.7.3.6)
   note: natural substrates, protein
   ids: BRENDA BR50248
5. nitroxyl + 2 ferrocytochrome c + O2 + H+ = nitrite + 2 ferricytochrome c + H2O
   enzyme: hydroxylamine oxidase (cytochrome) (EC 1.7.3.6)
   note: natural substrates, protein
   ids: BRENDA BR51292
6. Nitroalkane + H2O + Oxygen <=> Aldehyde + Nitrite + Hydrogen peroxide
   enzyme: nitroalkane oxidase (EC 1.7.3.1)
   note: natural substrates
   ids: 
7. Nitroalkane + H2O + Oxygen <=> Ketone + Nitrite + Hydrogen peroxide
   enzyme: nitroalkane oxidase (EC 1.7.3.1)
   note: natural substrates
   ids: 
8. dioxygen + N-acetylindoxyl = H2O + N-acetylisatin
   enzyme: acetylindoxyl oxidase (EC 1.7.3.2)
   note: natural substrates
   ids: MetaCyc ACETYLINDOXYL-OXIDASE-RXN
9. urate + O2 + H2O = allantoin + H2O2
   enzyme: factor-independent urate hydroxylase (EC 1.7.3.3)
   note: natural substrates
   ids: BRENDA BS461716